LPS lipid A biosynthesis in Acinetobacter baumannii (strain AB0057)

Class: Bacterial outer membrane biogenesis

Member: UDP-3-O-acylglucosamine N-acyltransferase, gene lpxD (AB57_2312), UniProt B7I9U5, EC 2.3.1.191
  a UDP-3-O-[(3R)-3-hydroxyacyl]-alpha-D-glucosamine + a (3R)-hydroxyacyl-[ACP] = a UDP-2-N,3-O-bis[(3R)-3-hydroxyacyl]-alpha-D-glucosamine + holo-[ACP] + H(+) [RHEA:53836]
  Function: Catalyzes the N-acylation of UDP-3-O-acylglucosamine using 3-hydroxyacyl-ACP as the acyl donor. Is involved in the biosynthesis of lipid A, a phosphorylated glycolipid that anchors the lipopolysaccharide to the outer membrane of the cell.
  Evidence for the pathway: by sequence model
